Candidate Homo sapiens genes, from OCR of the figure and alias matching: CDK5, CDK5R1, TERT, JAK2, CAPN1, CCNA2, LCK, PPP2CA, PTPN1, SRC, CCND1, MAPK8, ABL1, JAK1, MAPK10, MAP2K1, PRKCA, PTK2, AR, BCL2L1, PDGFRB

Caption: A compound-Key Target-Pathway network for the key targets of brevilin A.
Paper: Brevilin A Isolated from Centipeda minima Induces Apoptosis in Human Gastric Cancer Cells via an Extrinsic Apoptotic Signaling Pathway. Dahae Lee, et al. Plants (Basel). 2022 Jul;11(13):1658. PMC9268799, F5
Pathway figure: Brevilin A Isolated from Centipeda minima Induces Apoptosis in Human Gastric Cancer Cells via an Extrinsic Apoptotic Signaling Pathway
